Disease: Cap myopathy
KEGG disease H00702
Category: Nervous system disease; Musculoskeletal disease

Cap myopathy is a rare congenital myopathy morphologically characterized by the presence of cap-like structures which are sharply demarcated structures of disorganized thin filaments in the periphery of muscle fibers. These structures are in fact disarranged myofibrils with enlarged Z discs and no thick filaments. The severity of the disease is related to the number of fibers affected. Therefore, patients may present with a neonatal fatal form or have a more stable course of the disease in the infant non-fatal form. Respiratory problems are common. All the currently recognized genes associated with cap myopathy (TPM2, TPM3 and now ACTA1) encode components of the sarcomeric thin filaments.

## Genes
* TRM2 (tropomyosin 2)
* TRM3 (tropomyosin 3)
* ACTA1 (actin alpha 1, skeletal muscle)

## Parent group
* Nemaline myopathy
* Congenital myopathy

## Classification
* Human diseases in ICD-11 classification > 08 Diseases of the nervous system > Diseases of neuromuscular junction or muscle > Primary disorders of muscles > 8C72  Congenital myopathies

## Cross-references
* ICD-11: 8C72.00
* MeSH: C579969
* OMIM: 609285 609284

## References
* Hung RM et al. Cap myopathy caused by a mutation of the skeletal alpha-actin gene ACTA1. Neuromuscul Disord 20:238-40 (2010) doi:10.1016/j.nmd.2010.01.011
* De Paula AM et al. A TPM3 mutation causing cap myopathy. Neuromuscul Disord 19:685-8 (2009) doi:10.1016/j.nmd.2009.06.365
* Lawlor MW et al. Mutations of tropomyosin 3 (TPM3) are common and associated with type 1 myofiber hypotrophy in congenital fiber type disproportion. Hum Mutat 31:176-83 (2010) doi:10.1002/humu.21157
